Left side:
- Delta(2)-thiazoline-2-carboxylate [Δ2-thiazoline-2-carboxylate(1−)]: CHEBI:176895; formula C4H4NO2S, charge -1; SMILES O=C([O-])C1=NCCS1
- NADPH [NADPH(4−)]: CHEBI:57783; formula C21H26N7O17P3, charge -4; SMILES NC(=O)C1=CN([C@@H]2O[C@H](COP(=O)([O-])OP(=O)([O-])OC[C@H]3O[C@@H](n4cnc5c(N)ncnc54)[C@H](OP(=O)([O-])[O-])[C@@H]3O)[C@@H](O)[C@H]2O)C=CC1
- 2 x H(+) [hydron]: CHEBI:15378; formula H, charge 1; SMILES [H+]
Right side:
- L-thiazolidine-2-carboxylate [L-thiazolidine-2-carboxylic acid zwitterion]: CHEBI:176896; formula C4H7NO2S, charge 0; SMILES O=C([O-])[C@H]1[NH2+]CCS1
- NADP(+) [NADP(3−)]: CHEBI:58349; formula C21H25N7O17P3, charge -3; SMILES NC(=O)c1ccc[n+]([C@@H]2O[C@H](COP(=O)([O-])OP(=O)([O-])OC[C@H]3O[C@@H](n4cnc5c(N)ncnc54)[C@H](OP(=O)([O-])[O-])[C@@H]3O)[C@@H](O)[C@H]2O)c1
Reaction SMILES (left to right): O=C([O-])C1=NCCS1.NC(=O)C1=CN([C@@H]2O[C@H](COP(=O)([O-])OP(=O)([O-])OC[C@H]3O[C@@H](N4C=NC5=C4N=CN=C5N)[C@H](OP(=O)([O-])[O-])[C@@H]3O)[C@@H](O)[C@H]2O)C=CC1.[H+].[H+]>>O=C([O-])[C@H]1[NH2+]CCS1.NC(=O)C1=CC=C[N+]([C@@H]2O[C@H](COP(=O)([O-])OP(=O)([O-])OC[C@H]3O[C@@H](N4C=NC5=C4N=CN=C5N)[C@H](OP(=O)([O-])[O-])[C@@H]3O)[C@@H](O)[C@H]2O)=C1
Status: approved, chemically balanced.

Enzymes curated in Swiss-Prot (5 proteins, 5 organisms):
- Homo sapiens (Human): CRYM, Ketimine reductase mu-crystallin (Q14894; physiological direction left-to-right; experimental; PMID:25931162)
- Bos taurus (Bovine): CRYM, Ketimine reductase mu-crystallin (Q2KHX6; physiological direction left-to-right; by similarity)
- Macropus fuliginosus (Western gray kangaroo) (Kangurus fuliginosus): CRYM, Ketimine reductase mu-crystallin (Q28488; physiological direction left-to-right; by similarity)
- Mus musculus (Mouse): Crym, Ketimine reductase mu-crystallin (O54983; physiological direction left-to-right; by similarity)
- Rattus norvegicus (Rat): Crym, Ketimine reductase mu-crystallin (Q9QYU4; physiological direction left-to-right; by similarity)

Literature: PMID:25931162

These participants make up RHEA:68072: Delta(2)-thiazoline-2-carboxylate + NADPH + 2 H(+) = L-thiazolidine-2-carboxylate + NADP(+)
